Pathway: hyaluronan biosynthesis
Organism: Heterocephalus glaber (Naked mole rat)

Class: Glycan biosynthesis

Member: Hyaluronan synthase 2, gene Has2, UniProt G5AY81, EC 2.4.1.212
  [hyaluronan](n) + UDP-N-acetyl-alpha-D-glucosamine => N-acetyl-beta-D-glucosaminyl-(1->4)-[hyaluronan](n) + UDP + H(+) [RHEA:20465]
  N-acetyl-beta-D-glucosaminyl-(1->4)-[hyaluronan](n) + UDP-alpha-D-glucuronate => [hyaluronan](n+1) + UDP + H(+) [RHEA:12528]
  Cofactors: Mg(2+)
  Location: Cell membrane; Multi-pass membrane protein. Endoplasmic reticulum membrane; Multi-pass membrane protein. Vesicle. Golgi apparatus membrane; Multi-pass membrane protein. Lysosome
  Function: Catalyzes the addition of GlcNAc or GlcUA monosaccharides to the nascent hyaluronan polymer. Therefore, it is essential to hyaluronan synthesis a major component of most extracellular matrices that has a structural role in tissues architectures and regulates cell adhesion, migration and differentiation (By similarity). This is one of three isoenzymes responsible for cellular hyaluronan synthesis and it is particularly responsible for the synthesis of high molecular mass hyaluronan (By similarity).
  Evidence for the pathway: by similarity
